RHEA:60364: myo-inositol(out) + H(+)(out) = myo-inositol(in) + H(+)(in)

Left side:
- myo-inositol (outside): CHEBI:17268; formula C6H12O6, charge 0; SMILES O[C@H]1[C@H](O)[C@@H](O)[C@H](O)[C@@H](O)[C@H]1O
- H(+) [hydron] (outside): CHEBI:15378; formula H, charge 1; SMILES [H+]
Right side:
- myo-inositol (inside): CHEBI:17268; formula C6H12O6, charge 0; SMILES O[C@H]1[C@H](O)[C@@H](O)[C@H](O)[C@@H](O)[C@H]1O
- H(+) [hydron] (inside): CHEBI:15378; formula H, charge 1; SMILES [H+]
Reaction SMILES (left to right): O[C@H]1[C@H](O)[C@@H](O)[C@H](O)[C@@H](O)[C@H]1O.[H+]>>O[C@H]1[C@H](O)[C@@H](O)[C@H](O)[C@@H](O)[C@H]1O.[H+]
Status: approved, transport across a membrane, chemically balanced.
Gene Ontology function: GO:0005366 myo-inositol:proton symporter activity
Cross-references: Reactome R-HSA-429101.3

Enzymes curated in Swiss-Prot (19 proteins, 9 organisms):
- Homo sapiens (Human): SLC2A13, Proton myo-inositol cotransporter (Q96QE2; experimental; PMID:11500374)
- Caenorhabditis elegans: hmit-1.3, Proton myo-inositol cotransporter hmit-1.3 (Q21455; by similarity); hmit-1.2, Proton myo-inositol cotransporter hmit-1.2 (Q9XXQ9; by similarity); hmit-1.1, Proton myo-inositol cotransporter hmit-1.1 (Q9XXR3; by similarity)
- Candida albicans (strain SC5314 / ATCC MYA-2876) (Yeast): ITR1, Myo-inositol transporter 1 (A0A1D8PH98; curator inference; PMID:18268031)
- Cryptococcus neoformans (strain H99 / ATCC 208821 / CBS 10515 / FGSC 9487) (Cryptococcus neoformans var. grubii serotype A): ITR1, Myo-inositol transporter 1 (J9VHZ4; by similarity); ITR2, Myo-inositol transporter 2 (J9VLA6; by similarity); ITR3A, Myo-inositol transporter 3A (J9VLY3; curator inference; PMID:20689743, PMID:21398509); ITR1A, Myo-inositol transporter 1A (J9VTS6; curator inference; PMID:20689743, PMID:21398509); ITR3C, Myo-inositol transporter 3C (J9VX18; curator inference; PMID:20689743, PMID:21398509); ITR3B, Myo-inositol transporter 3B (J9VXV2; curator inference; PMID:20689743, PMID:21398509); ITR3, Myo-inositol transporter 3 (J9W1D0; by similarity)
- Gibberella moniliformis (strain M3125 / FGSC 7600) (Maize ear and stalk rot fungus) (Fusarium verticillioides): FST1, Myo-inositol transporter FST1 (W7MAT5; curator inference; PMID:27195938)
- Mus musculus (Mouse): Slc2a13, Proton myo-inositol cotransporter (Q3UHK1; by similarity)
- Rattus norvegicus (Rat): Slc2a13, Proton myo-inositol cotransporter (Q921A2; by similarity)
- Saccharomyces cerevisiae (strain ATCC 204508 / S288c) (Baker's yeast): ITR1, Myo-inositol transporter 1 (P30605; curator inference; PMID:16233524, PMID:2040626); ITR2, Myo-inositol transporter 2 (P30606; curator inference; PMID:16233524, PMID:2040626)
- Schizosaccharomyces pombe (strain 972 / ATCC 24843) (Fission yeast): itr2, Myo-inositol transporter 2 (P87110; curator inference; PMID:9560432); itr1, Myo-inositol transporter 1 (Q10286; curator inference; PMID:9560432)

Literature: PMID:11500374
